Transport, extracellular in Homo sapiens (part 4 of 15)
Subsystem of Recon3D, a genome-scale metabolic model of Homo sapiens. It holds 2651 reactions and 291 genes.

474. Amino Acid-Polyamine-Organocation (APC) TCDB:2.A.3.8.15
   L-Citrulline [extracellular space] + L-Glutamine [cytosol] -> L-Citrulline [cytosol] + L-Glutamine [extracellular space]
   Genes: SLC7A9

475. Y+LAT2 Utilized transport
   L-Citrulline [cytosol] + Sodium [extracellular space] + L-Tyrosine [extracellular space] -> L-Citrulline [extracellular space] + Sodium [cytosol] + L-Tyrosine [cytosol]
   Genes: SLC7A6

476. Amino Acid-Polyamine-Organocation (APC) TCDB:2.A.3.8.15
   L-Citrulline [extracellular space] + L-Methionine [cytosol] -> L-Citrulline [cytosol] + L-Methionine [extracellular space]
   Genes: SLC7A9

477. Y+LAT2 Utilized transport
   L-Citrulline [cytosol] + L-Leucine [extracellular space] + Sodium [extracellular space] -> L-Citrulline [extracellular space] + L-Leucine [cytosol] + Sodium [cytosol]
   Genes: SLC7A6

478. Amino Acid-Polyamine-Organocation (APC) TCDB:2.A.3.8.15
   L-Citrulline [extracellular space] + L-Tyrosine [cytosol] -> L-Citrulline [cytosol] + L-Tyrosine [extracellular space]
   Genes: SLC7A9

479. Y+LAT2 Utilized transport
   L-Citrulline [cytosol] + Sodium [extracellular space] + L-Valine [extracellular space] -> L-Citrulline [extracellular space] + Sodium [cytosol] + L-Valine [cytosol]
   Genes: SLC7A6

480. Amino Acid-Polyamine-Organocation (APC) TCDB:2.A.3.8.15
   L-Citrulline [extracellular space] + L-Leucine [cytosol] -> L-Citrulline [cytosol] + L-Leucine [extracellular space]
   Genes: SLC7A9

481. Y+LAT2 Utilized transport
   L-Citrulline [cytosol] + Sodium [extracellular space] + L-Threonine [extracellular space] -> L-Citrulline [extracellular space] + Sodium [cytosol] + L-Threonine [cytosol]
   Genes: SLC7A6

482. Amino Acid-Polyamine-Organocation (APC) TCDB:2.A.3.8.15
   L-Citrulline [extracellular space] + L-Valine [cytosol] -> L-Citrulline [cytosol] + L-Valine [extracellular space]
   Genes: SLC7A9

483. Y+LAT2 Utilized transport
   L-Citrulline [cytosol] + L-Homoserine [extracellular space] + Sodium [extracellular space] -> L-Citrulline [extracellular space] + L-Homoserine [cytosol] + Sodium [cytosol]
   Genes: SLC7A6

484. Amino Acid-Polyamine-Organocation (APC) TCDB:2.A.3.8.15
   L-Citrulline [extracellular space] + L-Isoleucine [cytosol] -> L-Citrulline [cytosol] + L-Isoleucine [extracellular space]
   Genes: SLC7A9

485. Amino Acid-Polyamine-Organocation (APC) TCDB:2.A.3.3.2
   L-Citrulline [cytosol] <-> L-Citrulline [extracellular space]
   Genes: SLC7A2

486. Amino Acid-Polyamine-Organocation (APC) TCDB:2.A.3.8.15
   L-Citrulline [cytosol] + Ornithine [extracellular space] <-> L-Citrulline [extracellular space] + Ornithine [cytosol]
   Genes: SLC7A9

487. Amino Acid-Polyamine-Organocation (APC) TCDB:2.A.3.8.15
   L-Citrulline [extracellular space] + L-Serine [cytosol] -> L-Citrulline [cytosol] + L-Serine [extracellular space]
   Genes: SLC7A9

488. Y+LAT2 Utilized transport
   L-Citrulline [cytosol] + L-Glutamine [extracellular space] + Sodium [extracellular space] -> L-Citrulline [extracellular space] + L-Glutamine [cytosol] + Sodium [cytosol]
   Genes: SLC7A6

489. Amino Acid-Polyamine-Organocation (APC) TCDB:2.A.3.8.15
   L-Citrulline [extracellular space] + L-Tryptophan [cytosol] -> L-Citrulline [cytosol] + L-Tryptophan [extracellular space]
   Genes: SLC7A9

490. Y+LAT2 Utilized transport
   L-Citrulline [cytosol] + Sodium [extracellular space] + L-Serine [extracellular space] -> L-Citrulline [extracellular space] + Sodium [cytosol] + L-Serine [cytosol]
   Genes: SLC7A6

491. Amino Acid-Polyamine-Organocation (APC) TCDB:2.A.3.8.15
   L-Citrulline [extracellular space] + L-Phenylalanine [cytosol] -> L-Citrulline [cytosol] + L-Phenylalanine [extracellular space]
   Genes: SLC7A9

492. Y+LAT2 Utilized transport
   L-Citrulline [cytosol] + L-Methionine [extracellular space] + Sodium [extracellular space] -> L-Citrulline [extracellular space] + L-Methionine [cytosol] + Sodium [cytosol]
   Genes: SLC7A6

493. Amino Acid-Polyamine-Organocation (APC) TCDB:2.A.3.8.15
   L-Citrulline [extracellular space] + L-Proline [cytosol] -> L-Citrulline [cytosol] + L-Proline [extracellular space]
   Genes: SLC7A9

494. Y+LAT2 Utilized transport
   L-Citrulline [cytosol] + Sodium [extracellular space] + L-Tryptophan [extracellular space] -> L-Citrulline [extracellular space] + Sodium [cytosol] + L-Tryptophan [cytosol]
   Genes: SLC7A6

495. Amino Acid-Polyamine-Organocation (APC) TCDB:2.A.3.8.15
   L-Citrulline [extracellular space] + L-Threonine [cytosol] -> L-Citrulline [cytosol] + L-Threonine [extracellular space]
   Genes: SLC7A9

496. Y+LAT2 Utilized transport
   L-Citrulline [cytosol] + Sodium [extracellular space] + L-Phenylalanine [extracellular space] -> L-Citrulline [extracellular space] + Sodium [cytosol] + L-Phenylalanine [cytosol]
   Genes: SLC7A6

497. Amino Acid-Polyamine-Organocation (APC) TCDB:2.A.3.8.15
   L-Citrulline [extracellular space] + L-Homoserine [cytosol] -> L-Citrulline [cytosol] + L-Homoserine [extracellular space]
   Genes: SLC7A9

498. Y+LAT2 Utilized transport
   L-Citrulline [cytosol] + L-Cysteine [extracellular space] + Sodium [extracellular space] -> L-Citrulline [extracellular space] + L-Cysteine [cytosol] + Sodium [cytosol]
   Genes: SLC7A6

499. Y+LAT2 Utilized transport
   L-Citrulline [cytosol] + Sodium [extracellular space] + L-Proline [extracellular space] -> L-Citrulline [extracellular space] + Sodium [cytosol] + L-Proline [cytosol]
   Genes: SLC7A6

500. Amino Acid-Polyamine-Organocation (APC) TCDB:2.A.3.8.1
   Glycine [extracellular space] + L-Proline [cytosol] <-> Glycine [cytosol] + L-Proline [extracellular space]
   Genes: SLC7A5

501. Secretion of Glycine  via Secretory Vesicle (ATP Driven)
   ATP [cytosol] + Glycine [cytosol] + H2O [cytosol] -> ADP [cytosol] + Glycine [extracellular space] + H+ [cytosol] + Phosphate [cytosol]
   Genes: SLC32A1

502. Glycine transport via sodium symport
   Glycine [extracellular space] + Sodium [extracellular space] -> Glycine [cytosol] + Sodium [cytosol]
   Genes: SLC38A1 or SLC6A14 or SLC38A2 or SLC38A4 or (SLC6A19 and CLTRN) or (SLC6A19 and ACE2)

503. L-Serine/Glycine reversible exchange
   Glycine [cytosol] + L-Serine [extracellular space] <-> Glycine [extracellular space] + L-Serine [cytosol]
   Genes: SLC7A10 and SLC3A2

504. L-threonine/glycine reversible exchange
   Glycine [cytosol] + L-Threonine [extracellular space] <-> Glycine [extracellular space] + L-Threonine [cytosol]
   Genes: SLC7A10 and SLC3A2

505. Amino Acid-Polyamine-Organocation (APC) TCDB:2.A.3.8.1
   Glycine [extracellular space] + L-Tryptophan [cytosol] <-> Glycine [cytosol] + L-Tryptophan [extracellular space]
   Genes: SLC7A5

506. Amino Acid-Polyamine-Organocation (APC) TCDB:2.A.3.8.1
   Glycine [extracellular space] + L-Phenylalanine [cytosol] <-> Glycine [cytosol] + L-Phenylalanine [extracellular space]
   Genes: SLC7A5

507. Amino Acid-Polyamine-Organocation (APC) TCDB:2.A.3.8.1
   Glycine [extracellular space] + L-Tyrosine [cytosol] <-> Glycine [cytosol] + L-Tyrosine [extracellular space]
   Genes: SLC7A5

508. Amino Acid-Polyamine-Organocation (APC) TCDB:2.A.3.8.1
   Glycine [extracellular space] + L-Valine [cytosol] <-> Glycine [cytosol] + L-Valine [extracellular space]
   Genes: SLC7A5

509. Amino Acid-Polyamine-Organocation (APC) TCDB:2.A.3.8.1
   Glycine [extracellular space] + L-Homoserine [cytosol] <-> Glycine [cytosol] + L-Homoserine [extracellular space]
   Genes: SLC7A5

510. Amino Acid-Polyamine-Organocation (APC) TCDB:2.A.3.8.1
   Glycine [extracellular space] + L-Isoleucine [cytosol] <-> Glycine [cytosol] + L-Isoleucine [extracellular space]
   Genes: SLC7A5

511. Y+LAT2 Utilized transport
   Glycine [cytosol] + Sodium [extracellular space] + L-Serine [extracellular space] -> Glycine [extracellular space] + Sodium [cytosol] + L-Serine [cytosol]
   Genes: SLC7A6

512. Y+LAT2 Utilized transport
   L-Glutamine [cytosol] + Glycine [extracellular space] + Sodium [extracellular space] -> L-Glutamine [extracellular space] + Glycine [cytosol] + Sodium [cytosol]
   Genes: SLC7A6

513. Amino Acid-Polyamine-Organocation (APC) TCDB:2.A.3.8.1
   L-Glutamine [extracellular space] + L-Proline [cytosol] <-> L-Glutamine [cytosol] + L-Proline [extracellular space]
   Genes: SLC7A5

514. Amino Acid-Polyamine-Organocation (APC) TCDB:2.A.3.8.1
   L-Glutamine [extracellular space] + L-Valine [cytosol] <-> L-Glutamine [cytosol] + L-Valine [extracellular space]
   Genes: SLC7A5

515. Amino Acid-Polyamine-Organocation (APC) TCDB:2.A.3.8.1
   L-Glutamine [extracellular space] + L-Isoleucine [cytosol] <-> L-Glutamine [cytosol] + L-Isoleucine [extracellular space]
   Genes: SLC7A5

516. Y+LAT2 Utilized transport
   L-Glutamine [cytosol] + Sodium [extracellular space] + L-Phenylalanine [extracellular space] -> L-Glutamine [extracellular space] + Sodium [cytosol] + L-Phenylalanine [cytosol]
   Genes: SLC7A6

517. Y+LAT2 Utilized transport
   L-Glutamine [extracellular space] + L-Methionine [cytosol] + Sodium [extracellular space] -> L-Glutamine [cytosol] + L-Methionine [extracellular space] + Sodium [cytosol]
   Genes: SLC7A6

518. Y+LAT2 Utilized transport
   L-Glutamine [cytosol] + Sodium [extracellular space] + L-Tyrosine [extracellular space] -> L-Glutamine [extracellular space] + Sodium [cytosol] + L-Tyrosine [cytosol]
   Genes: SLC7A6

519. Y+LAT2 Utilized transport
   L-Glutamine [extracellular space] + Sodium [extracellular space] + L-Tryptophan [cytosol] -> L-Glutamine [cytosol] + Sodium [cytosol] + L-Tryptophan [extracellular space]
   Genes: SLC7A6

520. Y+LAT2 Utilized transport
   L-Glutamine [cytosol] + L-Leucine [extracellular space] + Sodium [extracellular space] -> L-Glutamine [extracellular space] + L-Leucine [cytosol] + Sodium [cytosol]
   Genes: SLC7A6

521. Y+LAT2 Utilized transport
   L-Glutamine [extracellular space] + Sodium [extracellular space] + L-Phenylalanine [cytosol] -> L-Glutamine [cytosol] + Sodium [cytosol] + L-Phenylalanine [extracellular space]
   Genes: SLC7A6

522. Y+LAT2 Utilized transport
   L-Glutamine [cytosol] + Sodium [extracellular space] + L-Proline [extracellular space] -> L-Glutamine [extracellular space] + Sodium [cytosol] + L-Proline [cytosol]
   Genes: SLC7A6

523. Y+LAT2 Utilized transport
   L-Glutamine [extracellular space] + L-Leucine [cytosol] + Sodium [extracellular space] -> L-Glutamine [cytosol] + L-Leucine [extracellular space] + Sodium [cytosol]
   Genes: SLC7A6

524. Y+LAT2 Utilized transport
   L-Glutamine [cytosol] + Sodium [extracellular space] + L-Valine [extracellular space] -> L-Glutamine [extracellular space] + Sodium [cytosol] + L-Valine [cytosol]
   Genes: SLC7A6

525. Y+LAT2 Utilized transport
   L-Glutamine [extracellular space] + L-Histidine [cytosol] + Sodium [extracellular space] -> L-Glutamine [cytosol] + L-Histidine [extracellular space] + Sodium [cytosol]
   Genes: SLC7A6

526. Y+LAT2 Utilized transport
   L-Glutamine [cytosol] + L-Isoleucine [extracellular space] + Sodium [extracellular space] -> L-Glutamine [extracellular space] + L-Isoleucine [cytosol] + Sodium [cytosol]
   Genes: SLC7A6

527. L-glutamine transport via diffusion
   L-Glutamine [extracellular space] <-> L-Glutamine [cytosol]
   Genes: SLC43A1

528. Amino Acid-Polyamine-Organocation (APC) TCDB:2.A.3.8.15
   L-Glutamine [cytosol] + Ornithine [extracellular space] -> L-Glutamine [extracellular space] + Ornithine [cytosol]
   Genes: SLC7A9

529. L-alanine/glutamine reversible exchange
   D-Alanine [extracellular space] + L-Glutamine [cytosol] <-> D-Alanine [cytosol] + L-Glutamine [extracellular space]
   Genes: SLC7A10 and SLC3A2

530. Exit of D-alanine from the enterocytes
   D-Alanine [cytosol] -> D-Alanine [extracellular space]

531. D-alanine/glycine reversible exchange
   D-Alanine [extracellular space] + Glycine [cytosol] <-> D-Alanine [cytosol] + Glycine [extracellular space]
   Genes: SLC7A10 and SLC3A2

532. D-alanine transport via proton symport
   D-Alanine [extracellular space] + H+ [extracellular space] <-> D-Alanine [cytosol] + H+ [cytosol]
   Genes: SLC36A1

533. Y+LAT2 Utilized transport
   Glycine [extracellular space] + Sodium [extracellular space] + L-Serine [cytosol] -> Glycine [cytosol] + Sodium [cytosol] + L-Serine [extracellular space]
   Genes: SLC7A6

534. Y+LAT2 Utilized transport
   Glycine [cytosol] + L-Methionine [extracellular space] + Sodium [extracellular space] -> Glycine [extracellular space] + L-Methionine [cytosol] + Sodium [cytosol]
   Genes: SLC7A6

535. Y+LAT2 Utilized transport
   Glycine [extracellular space] + Sodium [extracellular space] + L-Tryptophan [cytosol] -> Glycine [cytosol] + Sodium [cytosol] + L-Tryptophan [extracellular space]
   Genes: SLC7A6

536. Y+LAT2 Utilized transport
   Glycine [cytosol] + Sodium [extracellular space] + L-Tryptophan [extracellular space] -> Glycine [extracellular space] + Sodium [cytosol] + L-Tryptophan [cytosol]
   Genes: SLC7A6

537. Y+LAT2 Utilized transport
   Glycine [extracellular space] + Sodium [extracellular space] + L-Tyrosine [cytosol] -> Glycine [cytosol] + Sodium [cytosol] + L-Tyrosine [extracellular space]
   Genes: SLC7A6

538. Y+LAT2 Utilized transport
   Glycine [cytosol] + Sodium [extracellular space] + L-Phenylalanine [extracellular space] -> Glycine [extracellular space] + Sodium [cytosol] + L-Phenylalanine [cytosol]
   Genes: SLC7A6

539. Y+LAT2 Utilized transport
   Glycine [extracellular space] + L-Leucine [cytosol] + Sodium [extracellular space] -> Glycine [cytosol] + L-Leucine [extracellular space] + Sodium [cytosol]
   Genes: SLC7A6

540. Y+LAT2 Utilized transport
   Glycine [cytosol] + Sodium [extracellular space] + L-Proline [extracellular space] -> Glycine [extracellular space] + Sodium [cytosol] + L-Proline [cytosol]
   Genes: SLC7A6

541. Y+LAT2 Utilized transport
   Glycine [extracellular space] + L-Homoserine [cytosol] + Sodium [extracellular space] -> Glycine [cytosol] + L-Homoserine [extracellular space] + Sodium [cytosol]
   Genes: SLC7A6

542. Y+LAT2 Utilized transport
   Glycine [cytosol] + Sodium [extracellular space] + L-Threonine [extracellular space] -> Glycine [extracellular space] + Sodium [cytosol] + L-Threonine [cytosol]
   Genes: SLC7A6

543. Y+LAT2 Utilized transport
   Glycine [extracellular space] + L-Isoleucine [cytosol] + Sodium [extracellular space] -> Glycine [cytosol] + L-Isoleucine [extracellular space] + Sodium [cytosol]
   Genes: SLC7A6

544. Y+LAT2 Utilized transport
   Glycine [cytosol] + L-Homoserine [extracellular space] + Sodium [extracellular space] -> Glycine [extracellular space] + L-Homoserine [cytosol] + Sodium [cytosol]
   Genes: SLC7A6

545. Y+LAT2 Utilized transport
   Glycine [extracellular space] + L-Lysine [cytosol] + Sodium [extracellular space] -> Glycine [cytosol] + L-Lysine [extracellular space] + Sodium [cytosol]
   Genes: SLC7A6

546. Amino Acid-Polyamine-Organocation (APC) TCDB:2.A.3.8.15
   Glycine [cytosol] + L-Histidine [extracellular space] -> Glycine [extracellular space] + L-Histidine [cytosol]
   Genes: SLC7A9

547. Glycine Transport by B0At3
   Chloride [extracellular space] + Glycine [extracellular space] + Sodium [extracellular space] -> Chloride [cytosol] + Glycine [cytosol] + Sodium [cytosol]
   Genes: SLC6A18 and CLTRN

548. Hydrolysis of Glycylleucine in the small intestine for cellular uptake, EC 3.4.11.2
   Glycylleucine + H2O <-> Glycine + L-Leucine  (cytosol)
   Genes: DPEP1 or CNDP2

549. Hydrolysis of Prolylglycine in the small intestine for cellular uptake, EC 3.4.13.18
   Glycylproline + H2O <-> Glycine + L-Proline  (cytosol)
   Genes: PEPD

550. Glycine reversible transport via proton symport
   Glycine [extracellular space] + H+ [extracellular space] <-> Glycine [cytosol] + H+ [cytosol]
   Genes: SLC36A2 or SLC36A1

551. Hydrolysis of glycylycine for uptake
   Glycylglycine + H2O <-> 2 Glycine  (cytosol)
   Genes: CNDP1 or CNDP2

552. Hydrolysis of glycylsarcosine for uptake
   Glycylsarcosine + H2O <-> Glycine + Sarcosine  (cytosol)
   Genes: TPP1

553. Transport of Glycine into the cell coupled with co-transport with Sodium and counter transport with proton by SNAT5 transporter.
   Glycine [extracellular space] + H+ [cytosol] + Sodium [extracellular space] <-> Glycine [cytosol] + H+ [extracellular space] + Sodium [cytosol]
   Genes: SLC38A5

554. Hydrolysis of leucylglycine, EC 3.4.11.1
   H2O + Leucylglycine <-> Glycine + L-Leucine  (cytosol)

555. Aminopeptidase (pro-gly)
   H2O + L-Prolinylglycine <-> Glycine + L-Proline  (cytosol)
   Genes: PEPD

556. D-Serine/Glycine reversible exchange
   Glycine [cytosol] + D-Serine [extracellular space] <-> Glycine [extracellular space] + D-Serine [cytosol]
   Genes: SLC7A10 and SLC3A2

557. Amino Acid-Polyamine-Organocation (APC) TCDB:2.A.3.8.1
   L-Glutamine [cytosol] + Glycine [extracellular space] <-> L-Glutamine [extracellular space] + Glycine [cytosol]
   Genes: SLC7A5

558. L-glutamine reversible transport via sodium symport
   L-Glutamine [extracellular space] + Sodium [extracellular space] -> L-Glutamine [cytosol] + Sodium [cytosol]
   Genes: SLC38A1 or SLC6A14 or SLC38A2 or SLC38A4 or (SLC6A19 and CLTRN) or (SLC6A19 and ACE2)

559. Glutamine transport (Na, H coupled)
   L-Glutamine [extracellular space] + H+ [cytosol] + 2 Sodium [extracellular space] <-> L-Glutamine [cytosol] + H+ [extracellular space] + 2 Sodium [cytosol]
   Genes: SLC38A5 or SLC38A3

560. D-Serine/Glutamine reversible exchange
   L-Glutamine [cytosol] + D-Serine [extracellular space] <-> L-Glutamine [extracellular space] + D-Serine [cytosol]
   Genes: SLC7A10 and SLC3A2

561. L-serine/L-glutamine Na-dependent exchange (Gln-L in)
   L-Glutamine [extracellular space] + Sodium [extracellular space] + L-Serine [cytosol] -> L-Glutamine [cytosol] + Sodium [cytosol] + L-Serine [extracellular space]
   Genes: SLC1A5

562. L-Serine/Glutamine reversible exchange
   L-Glutamine [cytosol] + L-Serine [extracellular space] <-> L-Glutamine [extracellular space] + L-Serine [cytosol]
   Genes: SLC7A10 and SLC3A2

563. L-threonine/L-glutamine Na-dependent exchange (Gln-L in)
   L-Glutamine [extracellular space] + Sodium [extracellular space] + L-Threonine [cytosol] -> L-Glutamine [cytosol] + Sodium [cytosol] + L-Threonine [extracellular space]
   Genes: SLC1A5

564. L-serine/L-glutamine Na-dependent exchange (Ser-L in)
   L-Glutamine [cytosol] + Sodium [extracellular space] + L-Serine [extracellular space] -> L-Glutamine [extracellular space] + Sodium [cytosol] + L-Serine [cytosol]
   Genes: SLC1A5

565. L-threonine/glycine reversible exchange
   L-Glutamine [cytosol] + L-Threonine [extracellular space] <-> L-Glutamine [extracellular space] + L-Threonine [cytosol]
   Genes: SLC7A10 and SLC3A2

566. Amino Acid-Polyamine-Organocation (APC) TCDB:2.A.3.8.1
   L-Glutamine [extracellular space] + L-Methionine [cytosol] <-> L-Glutamine [cytosol] + L-Methionine [extracellular space]
   Genes: SLC7A5

567. Amino Acid-Polyamine-Organocation (APC) TCDB:2.A.3.8.1
   L-Glutamine [extracellular space] + L-Tryptophan [cytosol] <-> L-Glutamine [cytosol] + L-Tryptophan [extracellular space]
   Genes: SLC7A5

568. Amino Acid-Polyamine-Organocation (APC) TCDB:2.A.3.8.1
   L-Glutamine [extracellular space] + L-Phenylalanine [cytosol] <-> L-Glutamine [cytosol] + L-Phenylalanine [extracellular space]
   Genes: SLC7A5

569. Amino Acid-Polyamine-Organocation (APC) TCDB:2.A.3.8.1
   L-Glutamine [extracellular space] + L-Tyrosine [cytosol] <-> L-Glutamine [cytosol] + L-Tyrosine [extracellular space]
   Genes: SLC7A5

570. Amino Acid-Polyamine-Organocation (APC) TCDB:2.A.3.8.1
   L-Glutamine [extracellular space] + L-Homoserine [cytosol] <-> L-Glutamine [cytosol] + L-Homoserine [extracellular space]
   Genes: SLC7A5

571. Y+LAT2 Utilized transport
   L-Glutamine [cytosol] + L-Methionine [extracellular space] + Sodium [extracellular space] -> L-Glutamine [extracellular space] + L-Methionine [cytosol] + Sodium [cytosol]
   Genes: SLC7A6

572. Y+LAT2 Utilized transport
   L-Glutamine [extracellular space] + Glycine [cytosol] + Sodium [extracellular space] -> L-Glutamine [cytosol] + Glycine [extracellular space] + Sodium [cytosol]
   Genes: SLC7A6

573. Y+LAT2 Utilized transport
   L-Glutamine [cytosol] + Sodium [extracellular space] + L-Tryptophan [extracellular space] -> L-Glutamine [extracellular space] + Sodium [cytosol] + L-Tryptophan [cytosol]
   Genes: SLC7A6

574. Y+LAT2 Utilized transport
   L-Glutamine [extracellular space] + Sodium [extracellular space] + L-Tyrosine [cytosol] -> L-Glutamine [cytosol] + Sodium [cytosol] + L-Tyrosine [extracellular space]
   Genes: SLC7A6

575. Y+LAT2 Utilized transport
   L-Glutamine [cytosol] + L-Homoserine [extracellular space] + Sodium [extracellular space] -> L-Glutamine [extracellular space] + L-Homoserine [cytosol] + Sodium [cytosol]
   Genes: SLC7A6

576. Y+LAT2 Utilized transport
   L-Glutamine [extracellular space] + Sodium [extracellular space] + L-Proline [cytosol] -> L-Glutamine [cytosol] + Sodium [cytosol] + L-Proline [extracellular space]
   Genes: SLC7A6

577. Amino Acid-Polyamine-Organocation (APC) TCDB:2.A.3.8.15
   L-Glutamine [cytosol] + L-Lysine [extracellular space] -> L-Glutamine [extracellular space] + L-Lysine [cytosol]
   Genes: SLC7A9

578. Y+LAT2 Utilized transport
   L-Glutamine [extracellular space] + Sodium [extracellular space] + L-Valine [cytosol] -> L-Glutamine [cytosol] + Sodium [cytosol] + L-Valine [extracellular space]
   Genes: SLC7A6

579. Amino Acid-Polyamine-Organocation (APC) TCDB:2.A.3.8.15
   L-Glutamine [cytosol] + L-Histidine [extracellular space] -> L-Glutamine [extracellular space] + L-Histidine [cytosol]
   Genes: SLC7A9

580. Y+LAT2 Utilized transport
   L-Glutamine [extracellular space] + L-Homoserine [cytosol] + Sodium [extracellular space] -> L-Glutamine [cytosol] + L-Homoserine [extracellular space] + Sodium [cytosol]
   Genes: SLC7A6

581. L-homoserine via sodium symport
   L-Homoserine [extracellular space] + Sodium [extracellular space] -> L-Homoserine [cytosol] + Sodium [cytosol]
   Genes: SLC7A1 or SLC7A3 or SLC7A2

582. Amino Acid-Polyamine-Organocation (APC) TCDB:2.A.3.8.1
   L-Homoserine [cytosol] + L-Serine [extracellular space] <-> L-Homoserine [extracellular space] + L-Serine [cytosol]
   Genes: SLC7A5

583. Amino Acid-Polyamine-Organocation (APC) TCDB:2.A.3.8.1
   L-Homoserine [cytosol] + L-Tryptophan [extracellular space] <-> L-Homoserine [extracellular space] + L-Tryptophan [cytosol]
   Genes: SLC7A5

584. Y+LAT2 Utilized transport
   L-Homoserine [extracellular space] + Sodium [extracellular space] + L-Serine [cytosol] -> L-Homoserine [cytosol] + Sodium [cytosol] + L-Serine [extracellular space]
   Genes: SLC7A6

585. Y+LAT2 Utilized transport
   L-Homoserine [cytosol] + L-Methionine [extracellular space] + Sodium [extracellular space] -> L-Homoserine [extracellular space] + L-Methionine [cytosol] + Sodium [cytosol]
   Genes: SLC7A6

586. Y+LAT2 Utilized transport
   L-Homoserine [extracellular space] + Sodium [extracellular space] + L-Tryptophan [cytosol] -> L-Homoserine [cytosol] + Sodium [cytosol] + L-Tryptophan [extracellular space]
   Genes: SLC7A6

587. Y+LAT2 Utilized transport
   L-Homoserine [cytosol] + Sodium [extracellular space] + L-Tyrosine [extracellular space] -> L-Homoserine [extracellular space] + Sodium [cytosol] + L-Tyrosine [cytosol]
   Genes: SLC7A6

588. Y+LAT2 Utilized transport
   L-Homoserine [extracellular space] + Sodium [extracellular space] + L-Tyrosine [cytosol] -> L-Homoserine [cytosol] + Sodium [cytosol] + L-Tyrosine [extracellular space]
   Genes: SLC7A6

589. Y+LAT2 Utilized transport
   L-Homoserine [cytosol] + L-Leucine [extracellular space] + Sodium [extracellular space] -> L-Homoserine [extracellular space] + L-Leucine [cytosol] + Sodium [cytosol]
   Genes: SLC7A6

590. Y+LAT2 Utilized transport
   L-Homoserine [extracellular space] + Sodium [extracellular space] + L-Proline [cytosol] -> L-Homoserine [cytosol] + Sodium [cytosol] + L-Proline [extracellular space]
   Genes: SLC7A6

591. Y+LAT2 Utilized transport
   L-Homoserine [cytosol] + Sodium [extracellular space] + L-Valine [extracellular space] -> L-Homoserine [extracellular space] + Sodium [cytosol] + L-Valine [cytosol]
   Genes: SLC7A6

592. Y+LAT2 Utilized transport
   L-Homoserine [extracellular space] + Sodium [extracellular space] + Ornithine [cytosol] -> L-Homoserine [cytosol] + Sodium [cytosol] + Ornithine [extracellular space]
   Genes: SLC7A6

593. Y+LAT2 Utilized transport
   L-Homoserine [cytosol] + Sodium [extracellular space] + L-Threonine [extracellular space] -> L-Homoserine [extracellular space] + Sodium [cytosol] + L-Threonine [cytosol]
   Genes: SLC7A6

594. Y+LAT2 Utilized transport
   L-Histidine [cytosol] + L-Homoserine [extracellular space] + Sodium [extracellular space] -> L-Histidine [extracellular space] + L-Homoserine [cytosol] + Sodium [cytosol]
   Genes: SLC7A6

595. L-histidine transport in via sodium symport
   L-Histidine [extracellular space] + Sodium [extracellular space] -> L-Histidine [cytosol] + Sodium [cytosol]
   Genes: SLC6A14 or SLC38A2

596. Y+LAT2 Utilized transport
   L-Histidine [cytosol] + L-Methionine [extracellular space] + Sodium [extracellular space] -> L-Histidine [extracellular space] + L-Methionine [cytosol] + Sodium [cytosol]
   Genes: SLC7A6

597. Amino Acid-Polyamine-Organocation (APC) TCDB:2.A.3.8.15
   L-Histidine [extracellular space] + L-Phenylalanine [cytosol] -> L-Histidine [cytosol] + L-Phenylalanine [extracellular space]
   Genes: SLC7A9

598. Y+LAT2 Utilized transport
   L-Histidine [cytosol] + Sodium [extracellular space] + L-Tryptophan [extracellular space] -> L-Histidine [extracellular space] + Sodium [cytosol] + L-Tryptophan [cytosol]
   Genes: SLC7A6

599. Amino Acid-Polyamine-Organocation (APC) TCDB:2.A.3.8.15
   L-Histidine [extracellular space] + L-Tyrosine [cytosol] -> L-Histidine [cytosol] + L-Tyrosine [extracellular space]
   Genes: SLC7A9

600. Y+LAT2 Utilized transport
   L-Histidine [cytosol] + Sodium [extracellular space] + L-Phenylalanine [extracellular space] -> L-Histidine [extracellular space] + Sodium [cytosol] + L-Phenylalanine [cytosol]
   Genes: SLC7A6

601. Amino Acid-Polyamine-Organocation (APC) TCDB:2.A.3.8.15
   L-Histidine [extracellular space] + L-Leucine [cytosol] -> L-Histidine [cytosol] + L-Leucine [extracellular space]
   Genes: SLC7A9

602. Y+LAT2 Utilized transport
   L-Histidine [cytosol] + Sodium [extracellular space] + L-Proline [extracellular space] -> L-Histidine [extracellular space] + Sodium [cytosol] + L-Proline [cytosol]
   Genes: SLC7A6

603. Amino Acid-Polyamine-Organocation (APC) TCDB:2.A.3.8.15
   L-Histidine [extracellular space] + L-Proline [cytosol] -> L-Histidine [cytosol] + L-Proline [extracellular space]
   Genes: SLC7A9

604. Y+LAT2 Utilized transport
   L-Histidine [cytosol] + Sodium [extracellular space] + L-Threonine [extracellular space] -> L-Histidine [extracellular space] + Sodium [cytosol] + L-Threonine [cytosol]
   Genes: SLC7A6

605. Amino Acid-Polyamine-Organocation (APC) TCDB:2.A.3.8.15
   L-Histidine [extracellular space] + L-Isoleucine [cytosol] -> L-Histidine [cytosol] + L-Isoleucine [extracellular space]
   Genes: SLC7A9

606. Transport of L-Histidine with Symport of Sodium And Antiport of Proton by Snat5 Transporter
   H+ [cytosol] + L-Histidine [extracellular space] + Sodium [extracellular space] <-> H+ [extracellular space] + L-Histidine [cytosol] + Sodium [cytosol]
   Genes: SLC38A5

607. Histidine transport (Na, H coupled)
   H+ [cytosol] + L-Histidine [extracellular space] + 2 Sodium [extracellular space] <-> H+ [extracellular space] + L-Histidine [cytosol] + 2 Sodium [cytosol]
   Genes: SLC38A3

608. Y+LAT2 Utilized transport
   L-Histidine [cytosol] + L-Lysine [extracellular space] <-> L-Histidine [extracellular space] + L-Lysine [cytosol]
   Genes: SLC7A6

609. HMR 9593
   Chloride [extracellular space] + L-Histidine [extracellular space] + 2 Sodium [extracellular space] -> Chloride [cytosol] + L-Histidine [cytosol] + 2 Sodium [cytosol]
   Genes: SLC6A14 or SLC6A9

610. Y+LAT2 Utilized transport
   L-Histidine [cytosol] + Ornithine [extracellular space] <-> L-Histidine [extracellular space] + Ornithine [cytosol]
   Genes: SLC7A6

611. L-histidine transport via diffusion (extracellular to cytosol)
   L-Histidine [extracellular space] -> L-Histidine [cytosol]
   Genes: SLC38A4

612. Y+LAT2 Utilized transport
   Glycine [extracellular space] + L-Histidine [cytosol] + Sodium [extracellular space] -> Glycine [cytosol] + L-Histidine [extracellular space] + Sodium [cytosol]
   Genes: SLC7A6

613. Amino Acid-Polyamine-Organocation (APC) TCDB:2.A.3.8.1
   Glycine [extracellular space] + L-Methionine [cytosol] <-> Glycine [cytosol] + L-Methionine [extracellular space]
   Genes: SLC7A5

614. Amino Acid-Polyamine-Organocation (APC) TCDB:2.A.3.8.1
   Glycine [extracellular space] + L-Leucine [cytosol] <-> Glycine [cytosol] + L-Leucine [extracellular space]
   Genes: SLC7A5

615. Y+LAT2 Utilized transport
   Glycine [cytosol] + Sodium [extracellular space] + L-Tyrosine [extracellular space] -> Glycine [extracellular space] + Sodium [cytosol] + L-Tyrosine [cytosol]
   Genes: SLC7A6

616. Y+LAT2 Utilized transport
   Glycine [extracellular space] + L-Methionine [cytosol] + Sodium [extracellular space] -> Glycine [cytosol] + L-Methionine [extracellular space] + Sodium [cytosol]
   Genes: SLC7A6

617. Y+LAT2 Utilized transport
   Glycine [cytosol] + L-Leucine [extracellular space] + Sodium [extracellular space] -> Glycine [extracellular space] + L-Leucine [cytosol] + Sodium [cytosol]
   Genes: SLC7A6

618. Y+LAT2 Utilized transport
   Glycine [extracellular space] + Sodium [extracellular space] + L-Phenylalanine [cytosol] -> Glycine [cytosol] + Sodium [cytosol] + L-Phenylalanine [extracellular space]
   Genes: SLC7A6

619. Y+LAT2 Utilized transport
   Glycine [cytosol] + Sodium [extracellular space] + L-Valine [extracellular space] -> Glycine [extracellular space] + Sodium [cytosol] + L-Valine [cytosol]
   Genes: SLC7A6

620. Y+LAT2 Utilized transport
   Glycine [extracellular space] + Sodium [extracellular space] + L-Proline [cytosol] -> Glycine [cytosol] + Sodium [cytosol] + L-Proline [extracellular space]
   Genes: SLC7A6

621. Y+LAT2 Utilized transport
   Glycine [cytosol] + L-Isoleucine [extracellular space] + Sodium [extracellular space] -> Glycine [extracellular space] + L-Isoleucine [cytosol] + Sodium [cytosol]
   Genes: SLC7A6

622. Y+LAT2 Utilized transport
   Glycine [extracellular space] + Sodium [extracellular space] + L-Valine [cytosol] -> Glycine [cytosol] + Sodium [cytosol] + L-Valine [extracellular space]
   Genes: SLC7A6

623. Amino Acid-Polyamine-Organocation (APC) TCDB:2.A.3.8.15
   Glycine [cytosol] + L-Lysine [extracellular space] -> Glycine [extracellular space] + L-Lysine [cytosol]
   Genes: SLC7A9

624. Y+LAT2 Utilized transport
   Glycine [extracellular space] + Sodium [extracellular space] + L-Threonine [cytosol] -> Glycine [cytosol] + Sodium [cytosol] + L-Threonine [extracellular space]
   Genes: SLC7A6

625. Amino Acid-Polyamine-Organocation (APC) TCDB:2.A.3.8.15
   Glycine [cytosol] + Ornithine [extracellular space] -> Glycine [extracellular space] + Ornithine [cytosol]
   Genes: SLC7A9

626. Y+LAT2 Utilized transport
   Glycine [extracellular space] + Sodium [extracellular space] + Ornithine [cytosol] -> Glycine [cytosol] + Sodium [cytosol] + Ornithine [extracellular space]
   Genes: SLC7A6

627. Ornithine transport via diffusion
   Ornithine [extracellular space] -> Ornithine [cytosol]
   Genes: SLC7A2 or SLC7A1 or SLC7A3

628. Y+LAT2 Utilized transport
   Sodium [extracellular space] + Ornithine [cytosol] + L-Phenylalanine [extracellular space] -> Sodium [cytosol] + Ornithine [extracellular space] + L-Phenylalanine [cytosol]
   Genes: SLC7A6

629. Amino Acid-Polyamine-Organocation (APC) TCDB:2.A.3.8.15
   Ornithine [extracellular space] + L-Phenylalanine [cytosol] -> Ornithine [cytosol] + L-Phenylalanine [extracellular space]
   Genes: SLC7A9

630. Y+LAT2 Utilized transport
   Sodium [extracellular space] + Ornithine [cytosol] + L-Tyrosine [extracellular space] -> Sodium [cytosol] + Ornithine [extracellular space] + L-Tyrosine [cytosol]
   Genes: SLC7A6

631. Amino Acid-Polyamine-Organocation (APC) TCDB:2.A.3.8.15
   Ornithine [extracellular space] + L-Tyrosine [cytosol] -> Ornithine [cytosol] + L-Tyrosine [extracellular space]
   Genes: SLC7A9

632. Y+LAT2 Utilized transport
   Sodium [extracellular space] + Ornithine [cytosol] + L-Proline [extracellular space] -> Sodium [cytosol] + Ornithine [extracellular space] + L-Proline [cytosol]
   Genes: SLC7A6

633. Amino Acid-Polyamine-Organocation (APC) TCDB:2.A.3.8.15
   Ornithine [extracellular space] + L-Valine [cytosol] -> Ornithine [cytosol] + L-Valine [extracellular space]
   Genes: SLC7A9

634. Y+LAT2 Utilized transport
   Sodium [extracellular space] + Ornithine [cytosol] + L-Valine [extracellular space] -> Sodium [cytosol] + Ornithine [extracellular space] + L-Valine [cytosol]
   Genes: SLC7A6

635. Amino Acid-Polyamine-Organocation (APC) TCDB:2.A.3.8.15
   L-Homoserine [cytosol] + Ornithine [extracellular space] -> L-Homoserine [extracellular space] + Ornithine [cytosol]
   Genes: SLC7A9

636. Major Facilitator(MFS) TCDB:2.A.1.44.1
   L-Homoserine [extracellular space] <-> L-Homoserine [cytosol]
   Genes: SLC43A1

637. Amino Acid-Polyamine-Organocation (APC) TCDB:2.A.3.8.1
   L-Homoserine [cytosol] + L-Methionine [extracellular space] <-> L-Homoserine [extracellular space] + L-Methionine [cytosol]
   Genes: SLC7A5

638. Amino Acid-Polyamine-Organocation (APC) TCDB:2.A.3.8.1
   L-Homoserine [cytosol] + L-Phenylalanine [extracellular space] <-> L-Homoserine [extracellular space] + L-Phenylalanine [cytosol]
   Genes: SLC7A5

639. Amino Acid-Polyamine-Organocation (APC) TCDB:2.A.3.8.1
   L-Homoserine [cytosol] + L-Tyrosine [extracellular space] <-> L-Homoserine [extracellular space] + L-Tyrosine [cytosol]
   Genes: SLC7A5

640. Amino Acid-Polyamine-Organocation (APC) TCDB:2.A.3.8.1
   L-Homoserine [cytosol] + L-Leucine [extracellular space] <-> L-Homoserine [extracellular space] + L-Leucine [cytosol]
   Genes: SLC7A5

641. Amino Acid-Polyamine-Organocation (APC) TCDB:2.A.3.8.1
   L-Homoserine [cytosol] + L-Proline [extracellular space] <-> L-Homoserine [extracellular space] + L-Proline [cytosol]
   Genes: SLC7A5

642. Amino Acid-Polyamine-Organocation (APC) TCDB:2.A.3.8.1
   L-Homoserine [cytosol] + L-Valine [extracellular space] <-> L-Homoserine [extracellular space] + L-Valine [cytosol]
   Genes: SLC7A5

643. Amino Acid-Polyamine-Organocation (APC) TCDB:2.A.3.8.1
   L-Homoserine [cytosol] + L-Threonine [extracellular space] <-> L-Homoserine [extracellular space] + L-Threonine [cytosol]
   Genes: SLC7A5

644. Amino Acid-Polyamine-Organocation (APC) TCDB:2.A.3.8.1
   L-Homoserine [extracellular space] + L-Isoleucine [cytosol] <-> L-Homoserine [cytosol] + L-Isoleucine [extracellular space]
   Genes: SLC7A5

645. Y+LAT2 Utilized transport
   L-Homoserine [cytosol] + Sodium [extracellular space] + L-Serine [extracellular space] -> L-Homoserine [extracellular space] + Sodium [cytosol] + L-Serine [cytosol]
   Genes: SLC7A6

646. Y+LAT2 Utilized transport
   L-Homoserine [extracellular space] + L-Methionine [cytosol] + Sodium [extracellular space] -> L-Homoserine [cytosol] + L-Methionine [extracellular space] + Sodium [cytosol]
   Genes: SLC7A6

647. Y+LAT2 Utilized transport
   L-Homoserine [cytosol] + Sodium [extracellular space] + L-Tryptophan [extracellular space] -> L-Homoserine [extracellular space] + Sodium [cytosol] + L-Tryptophan [cytosol]
   Genes: SLC7A6

648. Y+LAT2 Utilized transport
   L-Homoserine [extracellular space] + Sodium [extracellular space] + L-Phenylalanine [cytosol] -> L-Homoserine [cytosol] + Sodium [cytosol] + L-Phenylalanine [extracellular space]
   Genes: SLC7A6

649. Y+LAT2 Utilized transport
   L-Homoserine [cytosol] + Sodium [extracellular space] + L-Phenylalanine [extracellular space] -> L-Homoserine [extracellular space] + Sodium [cytosol] + L-Phenylalanine [cytosol]
   Genes: SLC7A6

650. Y+LAT2 Utilized transport
   L-Homoserine [extracellular space] + L-Leucine [cytosol] + Sodium [extracellular space] -> L-Homoserine [cytosol] + L-Leucine [extracellular space] + Sodium [cytosol]
   Genes: SLC7A6

651. Y+LAT2 Utilized transport
   L-Homoserine [cytosol] + Sodium [extracellular space] + L-Proline [extracellular space] -> L-Homoserine [extracellular space] + Sodium [cytosol] + L-Proline [cytosol]
   Genes: SLC7A6

652. Y+LAT2 Utilized transport
   L-Homoserine [extracellular space] + Sodium [extracellular space] + L-Valine [cytosol] -> L-Homoserine [cytosol] + Sodium [cytosol] + L-Valine [extracellular space]
   Genes: SLC7A6